cyp11a1 (ZFIN:ZDB-GENE-010306-1)
Organism: Danio rerio
Type: Gene Ontology causal activity model

Annotated activities:
- cyp11a1.1 has cholesterol monooxygenase (side-chain-cleaving) activity [sequence similarity: GO_REF:0000024]
- cyp11a1.1 acts causally upstream of or within epiboly [mutant phenotype: PMID 23671259]
- cyp11a1.1 acts causally upstream of or within response to steroid hormone [expression pattern: PMID 28265462]
- cyp11a1.1 acts causally upstream of or within positive regulation of microtubule polymerization [genetic interaction: PMID 23955365]
- cyp11a1.1 acts causally upstream of or within C21-steroid hormone biosynthetic process [mutant phenotype: PMID 16437115]
- cyp11a1.1 acts causally upstream of or within determination of heart left/right asymmetry [mutant phenotype: PMID 31075101]
Other statements:
- cholesterol monooxygenase (side-chain-cleaving) activity
- cyp11a1.1 (located in mitochondrion) [sequence similarity: GO_REF:0000024]